Organism: Homo sapiens
Source: PhosphoSitePlus regulatory sites

Modified sites with a known effect (1):
- T428 phosphorylation: FHPVNFKtARPSNPQ | process: apoptosis, induced; transcription, inhibited | PMID 32929029

Protein: UNC5B (unc-5 netrin receptor B)
Protein type: Membrane protein, integral; Receptor, misc.
UniProt: Q8IZJ1
